Glutamate Metabolism in Escherichia coli str. K-12 substr. MG1655
Subsystem of iML1515, a genome-scale metabolic model of Escherichia coli str. K-12 substr. MG1655. It holds 6 reactions and 9 genes.

1. Glutaminase (GLUNpp), EC 6.3.5.2, 4.3.3.6, 6.3.5.5, 1.4.7.1, 6.3.5.4, 3.5.1.2, 6.3.4.2, 1.4.1.13, 3.5.1.38
   L-Glutamine + H2O -> L-Glutamate + Ammonium  (periplasm)
   Genes: ansB

2. Glutaminase (GLUN), EC 6.3.5.2, 4.3.3.6, 6.3.5.5, 1.4.7.1, 6.3.5.4, 3.5.1.2, 6.3.4.2, 1.4.1.13, 3.5.1.38
   L-Glutamine + H2O -> L-Glutamate + Ammonium  (cytosol)
   Genes: glsA or glsB

3. Glutamate Decarboxylase (GLUDC), EC 4.1.1.15
   L-Glutamate + H+ -> 4-Aminobutanoate + CO2  (cytosol)
   Genes: gadA or gadB

4. Glutamate dehydrogenase (NADP) (GLUDy), EC 1.4.1.13, 1.4.1.3, 1.4.1.4
   L-Glutamate + H2O + Nicotinamide adenine dinucleotide phosphate <-> 2-Oxoglutarate + H+ + Nicotinamide adenine dinucleotide phosphate - reduced + Ammonium  (cytosol)
   Genes: gdhA or (gltD and gltB)

5. Glutamate synthase (NADPH) (GLUSy), EC 1.4.1.13
   2-Oxoglutarate + L-Glutamine + H+ + Nicotinamide adenine dinucleotide phosphate - reduced -> 2 L-Glutamate + Nicotinamide adenine dinucleotide phosphate  (cytosol)
   Genes: gltD and gltB

6. Glutamine synthetase (GLNS), EC 6.3.1.2
   ATP + L-Glutamate + Ammonium -> ADP + L-Glutamine + H+ + Phosphate  (cytosol)
   Genes: glnA